ADP-L-glycero-beta-D-manno-heptose biosynthesis in Escherichia coli (strain 55989 / EAEC)

Class: Nucleotide-sugar biosynthesis

Sub-pathway: ADP-L-glycero-beta-D-manno-heptose from D-glycero-beta-D-manno-heptose 7-phosphate
Step 1 of 4: Bifunctional protein HldE, gene hldE (EC55989_3466), UniProt B7LGY7, EC 2.7.1.167, 2.7.7.70
  D-glycero-beta-D-manno-heptose 7-phosphate + ATP = D-glycero-beta-D-manno-heptose 1,7-bisphosphate + ADP + H(+) [RHEA:27473]
  D-glycero-beta-D-manno-heptose 1-phosphate + ATP + H(+) = ADP-D-glycero-beta-D-manno-heptose + diphosphate [RHEA:27465]
  Evidence for the pathway: by sequence model
Step 3 of 4: Bifunctional protein HldE, gene hldE (EC55989_3466), UniProt B7LGY7, EC 2.7.1.167, 2.7.7.70
  D-glycero-beta-D-manno-heptose 7-phosphate + ATP = D-glycero-beta-D-manno-heptose 1,7-bisphosphate + ADP + H(+) [RHEA:27473]
  D-glycero-beta-D-manno-heptose 1-phosphate + ATP + H(+) = ADP-D-glycero-beta-D-manno-heptose + diphosphate [RHEA:27465]
  Function: Catalyzes the phosphorylation of D-glycero-D-manno-heptose 7-phosphate at the C-1 position to selectively form D-glycero-beta-D-manno-heptose-1,7-bisphosphate.
  Function: Catalyzes the ADP transfer from ATP to D-glycero-beta-D-manno-heptose 1-phosphate, yielding ADP-D-glycero-beta-D-manno-heptose.
  Evidence for the pathway: by sequence model
Step 4 of 4: ADP-L-glycero-D-manno-heptose-6-epimerase, gene hldD (EC55989_4086), UniProt B7L745, EC 5.1.3.20
  ADP-D-glycero-beta-D-manno-heptose = ADP-L-glycero-beta-D-manno-heptose [RHEA:17577]
  Cofactors: NADP(+)
  Function: Catalyzes the interconversion between ADP-D-glycero-beta-D-manno-heptose and ADP-L-glycero-beta-D-manno-heptose via an epimerization at carbon 6 of the heptose.
  Evidence for the pathway: by sequence model
